Pathway figure: Hydrogen sulfide interaction and effects upon the activity of its biological targets
Paper: Biological Effects of Thermal Water-Associated Hydrogen Sulfide on Human Airways and Associated Immune Cells: Implications for Respiratory Diseases. Joana Viegas, et al. Front Public Health. 2019;7:128. PMC6560203, F3
Text mining of the figure suggests these Homo sapiens genes: CA1, RPS3, ATR, KEAP1

Caption: Hydrogen sulfide interaction and effects upon the activity of its biological targets. (A) In a physiological concentrations, H2S can either activate or inhibit different ion channels, providing a cytoprotective effect to the cell. (B) By inducing an increment of intracellular calcium, H2S induces the translocation of CSE to the mitochondria, resulting in the generation of H2S. In parallel, the H2S-mediated S-sulfhydration of the mitochondrial alpha subunit of ATP synthase, allows the augmentation of cAMP levels. This results in the increase of mitochondrial ATP production. Moreover, H2S can also inhibit PDE activity, allowing the increase of cAMP and cGMP net levels, thereby conferring vasodilatory and anti-proliferative properties (C) If, on the one hand, H2S seems to be able to prevent MAPK activation, on the other hand it increases the levels of other kinases, including PI3K/Akt, and protein kinase C, some of which can inhibit the production of pro-inflammatory cytokines. (D) The H2S-induced S-sulfhydration of Keap 1 induces the translocation of Nrf2 to the nucleus leading to the expression of ARE, which results in the augmentation of antioxidant responses. Moreover, H2S can induce NF-κB activation or inhibition. This depends upon the stage of underlying inflammation. ARE, antioxidant response elements; , intracellular calcium; CSE, cystathionine γ-lyase; , ATP-activated potassium channels; Keap 1, Kelch-like ECH-associated protein 1; MAPK, mitogen-activated protein kinase; NF-kB, nuclear factor-kappa B; Nrf2, nuclear factor erythroid-related factor 2; PI3K, phosphoinositide 3-kinase; PDE, phosphodiesterase; PKB, protein kinase B; PKC, protein kinase C; SMCs, smooth muscle cells; TGF-β, transforming growth factor-β; SSH, S-sulfhydration; VECs, vascular endothelial cells; the green arrow indicates that the pathway is stimulated and the red arrow indicates that the pathway is inhibited.
